tyrosine-protein phosphatase non-receptor type 20
KEGG ortholog K18039
Symbol: PTPN20
EC: 3.1.3.48

Functional classification:
- KEGG Orthology (KO) > Brite Hierarchies > Protein families: metabolism > Protein phosphatases and associated proteins
- Enzymes > 3. Hydrolases > 3.1  Acting on ester bonds > 3.1.3  Phosphoric-monoester hydrolases > 3.1.3.48  protein-tyrosine-phosphatase
- Protein phosphatases and associated proteins > Protein tyrosine phosphatases (PTPs) > Class I PTPs (Classical) > Non-receptor PTPs

Genes in model organisms:
- Homo sapiens (human): PTPN20
- Mus musculus (house mouse): Ptpn20
- Rattus norvegicus (rat): Ptpn20

Cross-references:
- GO: 0004725

References:
- Fodero-Tavoletti MT et al. Protein tyrosine phosphatase hPTPN20a is targeted to sites of actin polymerization. Biochem J 389:343-54 (2005) PMID:15790311
